Regulator: KLF15 (KLF transcription factor 15)
Species: Homo sapiens
Database: CollecTRI2
Regulator class: DNA-binding transcription factor
Content: signed links from curated resources and from text mining of abstracts (ExTRI2); counts in brackets are statements of an increase or a decrease

Activated targets (54):
- RARRES2 (retinoic acid receptor responder 2): ExTRI2, GEREDB (3 up, 0 down); PMID 20663411
- DRD2 (dopamine receptor D2): ExTRI2 (3 up, 0 down); PMID 28830816
- WDTC1 (WD and tetratricopeptide repeats 1): ExTRI2; PMID 25088174
- CMKLR2 (chemerin chemokine-like receptor 2): GEREDB; PMID 20663411
- DUX4L9 (double homeobox 4 like 9 (pseudogene)): ExTRI2 (2 up, 0 down); PMID 21937448
- CDKN1A (cyclin dependent kinase inhibitor 1A): ExTRI2 (6 up, 0 down); PMID 28421457, 29990857, 36774884, 25869021
- FOXO1 (forkhead box O1): ExTRI2; PMID 37648149
- NAMPT (nicotinamide phosphoribosyltransferase): ExTRI2; PMID 34564436
- SLC7A11 (solute carrier family 7 member 11): ExTRI2; PMID 36334846
- NFATC1 (nuclear factor of activated T cells 1): ExTRI2 (2 up, 1 down); PMID 32478397, 24680826
- SERPINA6 (serpin family A member 6): ExTRI2 (3 up, 0 down); PMID 35263131
- PPARG (peroxisome proliferator activated receptor gamma): ExTRI2, SIGNOR (12 up, 1 down); PMID 15664998, 28570579, 35983694, 37648149, 30611528, 34612537, 12426306
- ACAA2 (acetyl-CoA acyltransferase 2): ExTRI2; PMID 34634362
- AASS (aminoadipate-semialdehyde synthase): ExTRI2; PMID 26088140
- SHISA3 (shisa family member 3): ExTRI2; PMID 31582141
- FKBP5 (FKBP prolyl isomerase 5): ExTRI2 (5 up, 0 down); PMID 37673339, 37171956
- CDKN1C (cyclin dependent kinase inhibitor 1C): ExTRI2; PMID 28421457
- PRODH (proline dehydrogenase 1): ExTRI2 (2 up, 0 down); PMID 26088140, 23508109
- CMKLR1 (chemerin chemokine-like receptor 1): ExTRI2, GEREDB; PMID 20663411
- SLC2A4 (solute carrier family 2 member 4): ExTRI2, TFactS, GEREDB (7 up, 0 down); PMID 12097321, 12426306, 19720047, 15654919, 25466899
- ATG14 (autophagy related 14): ExTRI2 (3 up, 0 down); PMID 37043109
- ACOX1 (acyl-CoA oxidase 1): ExTRI2; PMID 33480176
- SOX9 (SRY-box transcription factor 9): ExTRI2 (3 up, 0 down); PMID 28923246
- CDKN2B (cyclin dependent kinase inhibitor 2B): ExTRI2; PMID 29990857
- CDKN2A (cyclin dependent kinase inhibitor 2A): ExTRI2; PMID 29990857
- LCN2 (lipocalin 2): ExTRI2 (2 up, 0 down); PMID 29098164
- FGF21 (fibroblast growth factor 21): ExTRI2 (7 up, 0 down); PMID 30842568, 32054962
- FBXO32 (F-box protein 32): ExTRI2; PMID 21284984
- BMPER (BMP binding endothelial regulator): ExTRI2, GOA (3 up, 0 down); PMID 19767294
- BCL2 (BCL2 apoptosis regulator): ExTRI2; PMID 32478397, 34314239
- NR3C1 (nuclear receptor subfamily 3 group C member 1): NTNU Curated; PMID 23508109
- BCAT2 (branched chain amino acid transaminase 2): ExTRI2; PMID 21284984
- TAT (tyrosine aminotransferase): ExTRI2; PMID 34535735
- PCK1 (phosphoenolpyruvate carboxykinase 1): ExTRI2; PMID 15649433
- DUX4 (double homeobox 4): ExTRI2; PMID 21937448
- CEBPB (CCAAT enhancer binding protein beta): ExTRI2; PMID 15664998
- SLC25A20 (solute carrier family 25 member 20): ExTRI2; PMID 29408889
- AKR1C3 (aldo-keto reductase family 1 member C3): ExTRI2, NTNU Curated (2 up, 0 down); PMID 19366843
- EPHA5 (EPH receptor A5): ExTRI2; PMID 27402841
- PCK2 (phosphoenolpyruvate carboxykinase 2, mitochondrial): GEREDB; PMID 15649433
- LRP5 (LDL receptor related protein 5): ExTRI2, HTRI, TRRUST, GEREDB, DoRothEA_A (7 up, 0 down); PMID 20141633, 33837090
- HAMP (hepcidin antimicrobial peptide): ExTRI2 (3 up, 0 down); PMID 33795032
- UCP1 (uncoupling protein 1): ExTRI2 (3 up, 0 down); PMID 20709022, 30423518
- TRIM63 (tripartite motif containing 63): ExTRI2; PMID 21284984
- EPHX2 (epoxide hydrolase 2): ExTRI2; PMID 37871528
- SLC46A1 (solute carrier family 46 member 1): ExTRI2; PMID 30914440
- SLC27A1 (solute carrier family 27 member 1): ExTRI2; PMID 6552708, 33480176
- GPX4 (glutathione peroxidase 4): ExTRI2 (3 up, 0 down); PMID 37833977, 36334846
- FGFBP1 (fibroblast growth factor binding protein 1): ExTRI2; PMID 34902552
- LDHA (lactate dehydrogenase A): ExTRI2; PMID 37853052
- FRG2 (FSHD region gene 2): ExTRI2 (2 up, 0 down); PMID 21937448
- NFE2L2 (NFE2 like bZIP transcription factor 2): ExTRI2 (2 up, 0 down); PMID 29956764, 36334846
- C1QTNF12 (C1q and TNF related 12): NTNU Curated (3 up, 0 down); PMID 24358263
- CPT1A (carnitine palmitoyltransferase 1A): ExTRI2; PMID 34634362

Repressed targets (51):
- ADAMTS5 (ADAM metallopeptidase with thrombospondin type 1 motif 5): ExTRI2 (0 up, 2 down); PMID 37648149
- ADM (adrenomedullin): ExTRI2, NTNU Curated (0 up, 3 down); PMID 19094967
- ARG2 (arginase 2): ExTRI2 (1 up, 2 down); PMID 29472234
- BAX (BCL2 associated X, apoptosis regulator): ExTRI2; PMID 32478397, 34314239
- CASP3 (caspase 3): ExTRI2; PMID 29299121
- CASP7 (caspase 7): ExTRI2; PMID 29299121
- CASP8 (caspase 8): ExTRI2; PMID 29299121
- CCL2 (C-C motif chemokine ligand 2): ExTRI2 (0 up, 5 down); PMID 36347994, 30776250, 29956764
- CCL7 (C-C motif chemokine ligand 7): ExTRI2 (0 up, 3 down); PMID 36347994
- CCN2 (cellular communication network factor 2): ExTRI2, GEREDB (0 up, 15 down); PMID 18586263, 24356553, 31922214, 25633973, 29179208, 26600407, 33809104
- CCND1 (cyclin D1): ExTRI2 (1 up, 2 down); PMID 22613989
- CDK2 (cyclin dependent kinase 2): ExTRI2 (0 up, 2 down); PMID 22613989
- CLCNKA (chloride voltage-gated channel Ka): ExTRI2, TRRUST, TFactS, GEREDB (0 up, 2 down); PMID 10982849, 11473619, 16615998
- CTNNB1 (catenin beta 1): ExTRI2 (0 up, 3 down); PMID 22767436, 28651950
- CXCL3 (C-X-C motif chemokine ligand 3): ExTRI2 (0 up, 2 down); PMID 33869197
- CXCR2 (C-X-C motif chemokine receptor 2): ExTRI2; PMID 33869197
- E2F1 (E2F transcription factor 1): ExTRI2, GEREDB, NTNU Curated (2 up, 2 down); PMID 20123965, 22613989
- FGF19 (fibroblast growth factor 19): ExTRI2 (1 up, 1 down); PMID 26040986, 32639145
- FN1 (fibronectin 1): ExTRI2 (0 up, 4 down); PMID 21248717, 26884948, 28465484
- FSTL1 (follistatin like 1): ExTRI2; PMID 20043993
- GATA4 (GATA binding protein 4): ExTRI2 (0 up, 2 down); PMID 22586493, 17438289, 30831134
- GPT (glutamic--pyruvic transaminase): ExTRI2 (1 up, 1 down); PMID 17403374, 33155243
- ICAM1 (intercellular adhesion molecule 1): ExTRI2; PMID 29956764
- IL11 (interleukin 11): ExTRI2 (1 up, 1 down); PMID 34350769
- IL1B (interleukin 1 beta): ExTRI2; PMID 33155243
- KCNIP2 (potassium voltage-gated channel interacting protein 2): ExTRI2; PMID 22367544, 23730307, 33809104
- LGALS3 (galectin 3): ExTRI2; PMID 35694209
- MCM2 (minichromosome maintenance complex component 2): ExTRI2 (0 up, 3 down); PMID 22538816
- MEF2C (myocyte enhancer factor 2C): ExTRI2; PMID 22586493
- MGMT (O-6-methylguanine-DNA methyltransferase): ExTRI2 (2 up, 1 down); PMID 34222684
- MMP12 (matrix metallopeptidase 12): ExTRI2 (0 up, 2 down); PMID 32186780
- MMP13 (matrix metallopeptidase 13): ExTRI2 (0 up, 4 down); PMID 37648149, 32186780
- MMP3 (matrix metallopeptidase 3): ExTRI2; PMID 30036111
- MRTFB (myocardin related transcription factor B): ExTRI2; PMID 22586493
- MT2A (metallothionein 2A): ExTRI2, NTNU Curated; PMID 23508109, 26088140
- MTOR (mechanistic target of rapamycin kinase): ExTRI2; PMID 21284984
- MYOCD (myocardin): ExTRI2, NTNU Curated (0 up, 5 down); PMID 20566642, 22586493, 30831134
- NOS3 (nitric oxide synthase 3): ExTRI2 (1 up, 2 down); PMID 33145309, 29956764
- OLR1 (oxidized low density lipoprotein receptor 1): ExTRI2 (0 up, 3 down); PMID 37984156
- PARP1 (poly(ADP-ribose) polymerase 1): ExTRI2; PMID 29299121
- PDK4 (pyruvate dehydrogenase kinase 4): ExTRI2; PMID 33480176
- PPARGC1A (PPARG coactivator 1 alpha): ExTRI2, GEREDB; PMID 20393151, 24167585
- PTGS2 (prostaglandin-endoperoxide synthase 2): ExTRI2; PMID 33155243
- RBP3 (retinol binding protein 3): TRRUST, SIGNOR, NTNU Curated (0 up, 5 down); PMID 15277472, 15963234
- RHO (rhodopsin): TRRUST, SIGNOR (0 up, 4 down); PMID 15277472, 15963234
- SLC17A5 (solute carrier family 17 member 5): ExTRI2; PMID 33155243, 34688045
- SREBF1 (sterol regulatory element binding transcription factor 1): ExTRI2 (0 up, 3 down); PMID 37702262, 27545894, 34988390, 37853932
- SYT1 (synaptotagmin 1): ExTRI2; PMID 36593958
- TGFB1 (transforming growth factor beta 1): ExTRI2; PMID 25633973, 29956764, 30831134
- TNF (tumor necrosis factor): ExTRI2; PMID 33155243
- TWIST2 (twist family bHLH transcription factor 2): ExTRI2; PMID 31648561

Targets with no sign in the literature, given a positive sign by the database's default rules (17):
- AQP7 (aquaporin 7): ExTRI2; PMID 28570579
- CTH (cystathionine gamma-lyase): ExTRI2; PMID 34688045
- FLOT2 (flotillin 2): ExTRI2; PMID 36632460
- GRB10 (growth factor receptor bound protein 10): NTNU Curated; PMID 15277472
- IL6 (interleukin 6): ExTRI2; PMID 35575087
- KL (klotho): ExTRI2; PMID 35616094
- LPL (lipoprotein lipase): ExTRI2; PMID 28570579
- MAPK14 (mitogen-activated protein kinase 14): ExTRI2; PMID 31922214
- MEF2A (myocyte enhancer factor 2A): ExTRI2; PMID 30831134
- NPHS1 (NPHS1 adhesion molecule, nephrin): ExTRI2; PMID 22493483
- NPHS2 (NPHS2 stomatin family member, podocin): ExTRI2; PMID 22493483
- PLCD1 (phospholipase C delta 1): ExTRI2; PMID 28375666
- PXMP2 (peroxisomal membrane protein 2): ExTRI2; PMID 28570579
- SMAD3 (SMAD family member 3): ExTRI2; PMID 31922214
- SUMO1 (small ubiquitin like modifier 1): ExTRI2; PMID 33949114
- VCAM1 (vascular cell adhesion molecule 1): ExTRI2; PMID 30776250
- VEGFA (vascular endothelial growth factor A): ExTRI2; PMID 31922214
